An enzyme

[Reaction]
* S-adenosyl-L-methionine + phosphatidyl-N-methylethanolamine = S-adenosyl-L-homocysteine + phosphatidyl-N-dimethylethanolamine

[Reactions in KEGG]
* S-Adenosyl-L-methionine + Phosphatidyl-N-dimethylethanolamine <=> S-Adenosyl-L-homocysteine + Phosphatidylcholine (R01320)
* S-Adenosyl-L-methionine + Phosphatidyl-N-methylethanolamine <=> S-Adenosyl-L-homocysteine + Phosphatidyl-N-dimethylethanolamine (R03424)

[Substrates]
* S-adenosyl-L-methionine; phosphatidyl-N-methylethanolamine

[Products]
* S-adenosyl-L-homocysteine; phosphatidyl-N-dimethylethanolamine

[Pathways]
* Glycerophospholipid metabolism (map00564)
* Metabolic pathways (map01100)
* Biosynthesis of secondary metabolites (map01110)

Name of this enzyme: phosphatidyl-N-methylethanolamine N-methyltransferase
EC 2.1.1.71
Class: Transferases > Transferring one-carbon groups > Methyltransferases
Systematic name: S-adenosyl-L-methionine:phosphatidyl-N-methylethanolamine N-methyltransferase
Also called: phosphatidylmonomethylethanolamine methyltransferase; methyltransferase II; phospholipid methyltransferase; PLMT; phosphatidyl-N-methylethanolamine methyltransferase; phosphatidyl-N-monomethylethanolamine methyltransferase; phosphatidylethanolamine methyltransferase I; phosphatidylmonomethylethanolamine methyltransferase

[Comment]
* The enzyme also catalyses the transfer of a further methyl group, producing phosphatidylcholine.

[Orthologs]
* phosphatidylethanolamine/phosphatidyl-N-methylethanolamine N-methyltransferase (PEMT, K00551): human PEMT; budding yeast OPI3
* phosphatidylethanolamine/phosphatidyl-N-methylethanolamine N-methyltransferase (pmtA, K00570)
* phosphatidyl-N-methylethanolamine N-methyltransferase (PLMT, K00550): Arabidopsis PLMT

[History]
* EC 2.1.1.71 created 1984

[References]
* Hirata F et al. Identification and properties of two methyltransferases in conversion of phosphatidylethanolamine to phosphatidylcholine. Proc Natl Acad Sci U S A 75:1718-21 (1978) PMID:25437
* Schneider WJ and Vance DE. Conversion of phosphatidylethanolamine to phosphatidylcholine in rat liver. Partial purification and characterization of the enzymatic activities. J Biol Chem 254:3886-91 (1979) PMID:438165
